PHB2: innate immunity interactions
Curated in InnateDB. Organism: Homo sapiens.

- ADRB2 physically associates with PHB2 (physical association). coimmunoprecipitation, epithelial cell, embryonic kidney cell line, PMID 23798571
- RNF2 (RING1B) physically associates with PHB2 (physical association). anti bait coimmunoprecipitation, epithelial cell, prostate gland, PMID 24457600
- SUZ12 physically associates with PHB2 (physical association). anti bait coimmunoprecipitation, epithelial cell, prostate gland, PMID 24457600